Deoxyhypusine synthase (gene DHPS, UniProt P49366, HMDBP00219, locus 19p13.2); also called DHS

Organism: Homo sapiens
EC: 2.5.1.46
General function: Involved in peptidyl-lysine modification to hypusine
Specific function: Catalyzes the NAD-dependent oxidative cleavage of spermidine and the subsequent transfer of the butylamine moiety of spermidine to the epsilon-amino group of a specific lysine residue of the eIF-5A precursor protein to form the intermediate deoxyhypusine residue.
Domains: DS (PF01916)

Reactions
[eIF5A-precursor]-lysine + Spermidine = [eIF5A-precursor]-deoxyhypusine + 1,3-Diaminopropane (experimental data)

Pathways
eIF5A hypusination

Associated metabolites
NAD; 1,3-Diaminopropane (PMID 12788913); Deoxyhypusine; Spermidine

Gene Ontology
Biological process: protein homotetramerization; positive regulation of cell proliferation; post-translational protein modification; translation; deoxyhypusine biosynthetic process from spermidine; peptidyl-lysine modification to hypusine
Cellular component: cytosol
Molecular function: deoxyhypusine synthase activity
Process: metabolic process; macromolecule metabolic process; macromolecule modification; protein modification process; peptidyl-amino acid modification; peptidyl-lysine modification; peptidyl-lysine modification to hypusine

References
PMID 14702039, PMID 15489334, PMID 19413330, PMID 17525332, PMID 9110174, PMID 7673224, PMID 8549832, PMID 8615810, PMID 9666110, PMID 7750572, PMID 9405486, PMID 11311149, PMID 9493264, PMID 15100216